# PTTG1-interacting protein
KEGG ortholog K26099
Symbol: PTTG1IP

Functional classification
  KEGG Orthology (KO) > Brite Hierarchies > Protein families: genetic information processing > Chromosome and associated proteins
  Chromosome and associated proteins > Eukaryotic type > Sister chromatid separation proteins > Securin and associated proteins

Genes in model organisms
  Homo sapiens (human): PTTG1IP2, PTTG1IP
  Mus musculus (house mouse): Pttg1ip, Pttg1ip2
  Caenorhabditis elegans (nematode): C37C3.12
  Rattus norvegicus (rat): Pttg1ip2, Pttg1ip
  Danio rerio (zebrafish): 101886260, pttg1ipa, pttg1ipb

References
  Chien W and Pei L. A novel binding factor facilitates nuclear translocation and transcriptional activation function of the pituitary tumor-transforming gene product. J Biol Chem 275:19422-7 (2000) doi:10.1074/jbc.M910105199
  Miyata H et al. Genome engineering uncovers 54 evolutionarily conserved and testis-enriched genes that are not required for male fertility in mice. Proc Natl Acad Sci U S A 113:7704-10 (2016) doi:10.1073/pnas.1608458113
